Nrg1 (MGI:MGI:96083)
GO-CAM causal activity model. Organism: Mus musculus.

Annotated activities:
- Nrg1 has ErbB-2 class receptor binding [direct assay: PMID 11425901]
- Nrg1 has chemorepellent activity [direct assay: PMID 22376909]
- PR:000044840 acts causally upstream of or within positive regulation of dendritic spine development (occurs in hippocampal pyramidal neuron; occurs in subiculum) [mutant phenotype: PMID 18596162]
- PR:000044840 acts causally upstream of or within brain development (occurs in brain) [mutant phenotype: PMID 18596162]
- Nrg1 acts causally upstream of or within locomotory behavior [mutant phenotype: PMID 10762692]
- PR:000044840 acts causally upstream of or within not oligodendrocyte differentiation [mutant phenotype: PMID 18080294]
- Nrg1 acts causally upstream of or within peripheral nervous system development [mutant phenotype: PMID 7477375]
- Nrg1 acts causally upstream of or within synapse assembly [mutant phenotype: PMID 10707974]
- Nrg1 acts causally upstream of or within glial cell fate commitment [direct assay: PMID 21068328]
- Nrg1 acts causally upstream of or within negative regulation of DNA-templated transcription [sequence orthology: PMID 15073182]
- Nrg1 acts causally upstream of or within positive regulation of peptidyl-tyrosine phosphorylation [direct assay: PMID 8702723]
- Nrg1 acts causally upstream of or within MAPK cascade [direct assay: PMID 8707830]
- Nrg1 acts causally upstream of or within muscle organ development [mutant phenotype: PMID 12495620]
- Nrg1 acts causally upstream of or within positive regulation of protein kinase activity [direct assay: PMID 10597237]
- PR:000044843 acts causally upstream of or within neurogenesis (occurs in neural stem cell) [genetic interaction: PMID 19781646]
- Nrg1 acts causally upstream of or within cardiac muscle tissue development [direct assay: PMID 24364879]
- Nrg1 acts causally upstream of or within regulation of cell differentiation [mutant phenotype: PMID 9892702]
- PR:000044840 acts causally upstream of or within positive regulation of protein localization to cell surface (occurs in sensory neuron) [genetic interaction: PMID 18458158]
- Nrg1 acts causally upstream of or within chemorepulsion involved in interneuron migration from the subpallium to the cortex [mutant phenotype: PMID 22376909]
- Nrg1 acts causally upstream of or within positive regulation of peptidyl-tyrosine phosphorylation (input Erbb2; output PR:000044845) [direct assay: PMID 21186272]
- PR:000044840 acts causally upstream of or within startle response [mutant phenotype: PMID 18596162]
- Nrg1 acts causally upstream of or within oligodendrocyte differentiation [mutant phenotype: PMID 11756753]
- Nrg1 acts causally upstream of or within positive regulation of calcineurin-NFAT signaling cascade (occurs in dorsal root ganglion; occurs in Schwann cell) [genetic interaction: PMID 19179536]
- Nrg1 acts causally upstream of or within cell morphogenesis [direct assay: PMID 9247262]
- PR:000044840 acts causally upstream of or within axon ensheathment (occurs in neuron) [mutant phenotype: PMID 16129398]
- PR:000044840 acts causally upstream of or within positive regulation of myelination (occurs in neuron) [mutant phenotype: PMID 16129398]
- Nrg1 acts causally upstream of or within positive regulation of gene expression [direct assay: PMID 24364879]
- Nrg1 acts causally upstream of or within positive regulation of peptidyl-tyrosine phosphorylation (input Egfr; output PR:000044844) [direct assay: PMID 21186272]
- Nrg1 acts causally upstream of or within negative regulation of neuron migration [direct assay: PMID 22376909]
- PR:000044821 acts causally upstream of or within positive regulation of peptidyl-tyrosine phosphorylation (occurs in muscle cell; input Erbb2) [direct assay: PMID 11116142]
- Nrg1 acts causally upstream of or within protein-containing complex disassembly [sequence orthology: GO_REF:0000008]
- PR:000044840 acts causally upstream of or within positive regulation of myelination (occurs in brain) [mutant phenotype: PMID 18080294]
- Nrg1 acts causally upstream of or within glial cell differentiation (occurs in skeletal musculature; results in acquisition of features of myelinating Schwann cell) [mutant phenotype: PMID 16606832]
- Nrg1 acts causally upstream of or within cardiac conduction system development [direct assay: PMID 12149465]
- PR:000044840 acts causally upstream of or within positive regulation of phosphatidylinositol 3-kinase/protein kinase B signal transduction (occurs in sensory neuron) [genetic interaction: PMID 18458158]
- Nrg1 acts causally upstream of or within glial cell differentiation [mutant phenotype: PMID 12649319]
- Nrg1 acts causally upstream of or within positive regulation of myelination (occurs in neuron; occurs in sciatic nerve) [mutant phenotype: PMID 15044753]
- Nrg1 acts causally upstream of or within positive regulation of peptidyl-tyrosine phosphorylation (input Erbb4; output PR:000044846) [direct assay: PMID 21186272]
- Nrg1 acts causally upstream of or within negative regulation of protein catabolic process [direct assay: PMID 20448149]
- Nrg1 acts causally upstream of or within positive regulation of Ras protein signal transduction [direct assay: PMID 8707830]
- Nrg1 acts causally upstream of or within myelination in peripheral nervous system [mutant phenotype: PMID 25453108]
- Nrg1 acts causally upstream of or within heart development [mutant phenotype: PMID 8643489]
- Nrg1 acts causally upstream of or within cell migration (results in movement of neuron) [genetic interaction: PMID 9247262]
- PR:000044821 acts causally upstream of or within positive regulation of peptidyl-tyrosine phosphorylation (occurs in muscle cell; input Erbb3) [direct assay: PMID 11116142]
- Nrg1 acts causally upstream of or within positive regulation of phosphatidylinositol 3-kinase/protein kinase B signal transduction [direct assay: PMID 20448149]
- Nrg1 acts causally upstream of or within neuron fate commitment [mutant phenotype: PMID 11425901]
- Nrg1 acts causally upstream of or within nervous system development [mutant phenotype: PMID 8643489]
- PR:000044843 has protein binding; input Smarce1; occurs in neural stem cell [physical interaction: PMID 19781646]
- Nrg1 has receptor tyrosine kinase binding [sequence orthology: PMID 7902537]
- Nrg1 has transcription coregulator activity [sequence orthology: PMID 15073182]
Other statements:
- Nrg1 (located in axon) [direct assay: PMID 20220021]
- Nrg1 (located in cytoplasm) [direct assay: PMID 9789034]
- Nrg1 (located in external side of plasma membrane (part of muscle cell)) [direct assay: PMID 11116142]
- Nrg1 (located in neuromuscular junction) [direct assay: PMID 7589796]
- Nrg1 (located in plasma membrane) [direct assay: PMID 11425901]
- Nrg1 (located in plasma membrane) [direct assay: PMID 9789034]
- Nrg1 (located in synapse) [direct assay: PMID 7816098]
- PR:000044821 (located in extracellular region (part of muscle cell)) [direct assay: PMID 11116142]
- PR:000044840 (located in axolemma (part of sensory neuron)) [direct assay: PMID 18458158]
- PR:000044840 (located in axon (part of neuron; part of sciatic nerve)) [direct assay: PMID 15044753]